Proteasomal Pup-dependent pathway in Xylanimonas cellulosilytica (strain DSM 15894 / JCM 12276 / CECT 5975 / KCTC 9989 / LMG 20990 / NBRC 107835 / XIL07)

Class: Protein degradation

Member: Proteasome-associated ATPase, gene arc (Xcel_1485), UniProt D1BS23
  Function: ATPase which is responsible for recognizing, binding, unfolding and translocation of pupylated proteins into the bacterial 20S proteasome core particle. May be essential for opening the gate of the 20S proteasome via an interaction with its C-terminus, thereby allowing substrate entry and access to the site of proteolysis. Thus, the C-termini of the proteasomal ATPase may function like a 'key in a lock' to induce gate opening and therefore regulate proteolysis.
  Evidence for the pathway: by sequence model
Member: Pup--protein ligase, gene pafA (Xcel_1490), UniProt D1BS28, EC 6.3.1.19
  ATP + [prokaryotic ubiquitin-like protein]-L-glutamate + [protein]-L-lysine = ADP + phosphate + N(6)-([prokaryotic ubiquitin-like protein]-gamma-L-glutamyl)-[protein]-L-lysine.
  Function: Catalyzes the covalent attachment of the prokaryotic ubiquitin-like protein modifier Pup to the proteasomal substrate proteins, thereby targeting them for proteasomal degradation. This tagging system is termed pupylation. The ligation reaction involves the side-chain carboxylate of the C-terminal glutamate of Pup and the side-chain amino group of a substrate lysine.
  Evidence for the pathway: by sequence model
Member: Proteasome subunit alpha, gene prcA (Xcel_1489), UniProt D1BS27
  Regulation: The formation of the proteasomal ATPase ARC-20S proteasome complex, likely via the docking of the C-termini of ARC into the intersubunit pockets in the alpha-rings, may trigger opening of the gate for substrate entry. Interconversion between the open-gate and close-gate conformations leads to a dynamic regulation of the 20S proteasome proteolysis activity.
  Location: Cytoplasm
  Function: Component of the proteasome core, a large protease complex with broad specificity involved in protein degradation.
  Evidence for the pathway: by sequence model
Member: Proteasome subunit beta, gene prcB (Xcel_1488), UniProt D1BS26, EC 3.4.25.1
  Cleavage of peptide bonds with very broad specificity.
  Regulation: The formation of the proteasomal ATPase ARC-20S proteasome complex, likely via the docking of the C-termini of ARC into the intersubunit pockets in the alpha-rings, may trigger opening of the gate for substrate entry. Interconversion between the open-gate and close-gate conformations leads to a dynamic regulation of the 20S proteasome proteolysis activity.
  Location: Cytoplasm
  Evidence for the pathway: by sequence model
